A lipid-related gene of Homo sapiens (LIPID MAPS Proteome Database).

Summary: This gene encodes a retinoic acid receptor that belongs to the nuclear hormone receptor family. Retinoic acid receptors (RARs) act as ligand-dependent transcriptional regulators. When bound to ligands, RARs activate transcription by binding as heterodimers to the retinoic acid response elements (RARE) found in the promoter regions of the target genes. In their unbound form, RARs repress transcription of their target genes. RARs are involved in various biological processes, including limb bud development, skeletal growth, and matrix homeostasis. Alternatively spliced transcript variants encoding different isoforms have been found for this gene. [provided by RefSeq, Aug 2011]
Function: Receptor for retinoic acid. Retinoic acid receptors bind as heterodimers to their target response elements in response to their ligands, all-trans or 9-cis retinoic acid, and regulate gene expression in various biological processes. The RAR/RXR heterodimers bind to the retinoic acid response elements (RARE) composed of tandem 5'-AGGTCA-3' sites known as DR1-DR5. In the absence of ligand, acts mainly as an activator of gene expression due to weak binding to corepressors. Required for limb bud development. In concert with RARA or RARB, required for skeletal growth, matrix homeostasis and growth plate function (By similarity)
Similarity: Belongs to the nuclear hormone receptor family. NR1 subfamily
Similarity: Contains 1 nuclear receptor DNA-binding domain
Subcellular Location: Nucleus.
Subunit: Homodimer. Heterodimer with a RXR molecule. Binds DNA preferentially as a RAR/RXR heterodimer. Forms a complex with PUS1 and the SRA1 RNA in the nucleus
GO function: DNA binding (ISS); retinoic acid receptor activity (IEA); retinoid X receptor binding (ISS); RNA polymerase II regulatory region sequence-specific DNA binding (IEA); sequence-specific DNA binding transcription factor activity (ISS); steroid hormone receptor activity (IEA); zinc ion binding (IEA)
GO process: anterior/posterior pattern specification (IEA); canonical Wnt signaling pathway (TAS); cellular response to retinoic acid (IEA); embryonic camera-type eye development (IEA); embryonic eye morphogenesis (ISS); embryonic hindlimb morphogenesis (ISS); face development (IEA); gene expression (TAS); glandular epithelial cell development (IEA); growth plate cartilage chondrocyte growth (IEA); Harderian gland development (IEA); multicellular organism growth (IEA); negative regulation of apoptotic process (IEA); negative regulation of cartilage development (IEA); negative regulation of cell proliferation (ISS); negative regulation of chondrocyte differentiation (IEA); negative regulation of transcription from RNA polymerase II promoter (ISS); neural tube closure (IEA); positive regulation of apoptotic process (ISS); positive regulation of cell proliferation (IEA); positive regulation of programmed cell death (ISS); positive regulation of transcription from RNA polymerase II promoter (ISS); prostate gland epithelium morphogenesis (IEA); regulation of cell size (TAS); regulation of myelination (IEA); response to retinoic acid (IDA); retinal pigment epithelium development (IEA); retinoic acid receptor signaling pathway (IDA); trachea cartilage development (IEA); transcription initiation from RNA polymerase II promoter (TAS)
GO component: integral component of membrane (NAS); nuclear chromatin (IEA); nucleoplasm (TAS); nucleus (IDA); transcription factor complex (ISS)
Domains: Nuclear hormone receptor, ligand-binding; Nuclear hormone receptor, ligand-binding, core; Retinoic acid receptor; Steroid hormone receptor; Zinc finger, NHR/GATA-type; Zinc finger, nuclear hormone receptor-type

Together, these records describe RARG, retinoic acid receptor, gamma (Homo sapiens).